EED-EZH2-PHF19 complex
Homo sapiens, CORUM

hPCL3 (PHF19) encodes a long isoform, hPCL3L and a smaller isoform, hPCL3S. Both isoforms are widely co-expressed at high levels in medulloblastoma.

Synonyms: EED-EZH2-hPCL3 complex
Functions: nucleus
Disease: Both isoforms of hPCL3 (PHF19) are widely co-expressed at high levels in medulloblastoma.
Cell line: HEK-293T cells, HeLa cells, U2OS cells
Purification: anti tag coimmunoprecipitation; molecular sieving
Reference: PMID 21143197

Subunits (3):
- EZH2 (enhancer of zeste 2 polycomb repressive complex 2 subunit): Histone-lysine N-methyltransferase EZH2
- PHF19 (PHD finger protein 19): PHD finger protein 19
- EED (embryonic ectoderm development): Polycomb protein EED
